Text mining of the figure suggests these Homo sapiens genes: PUM3, CNTN3, ATR, ANTXR1, MMAB, SERPINA2, TP53, TP63, TP73, MDM2, CDKN1A, TCEAL1, NSG1, H3P16

Caption: Proposed model for activation of the ATR-p53-p21 pathway induced by increasing the amount of PCs that contain polyunsaturated fatty acids in membrane phospholipids. Under physiological conditions, the levels of polyunsaturated fatty acids in cell-membranous PCs in are precisely regulated by a iPLA2-mediated deacylation and reacylation cycle. Inhibition of iPLA2 results in an increase of phospholipids that contain polyunsaturated fatty acids, which may alter the fluidity of cell membranes especially nuclear envelopes. This leads to activation of the ATR-p53-p21 signalling pathway to prevent cells from entering the S phase of the cell cycle. In the absence of p21, the alteration in membrane phospholipids leads to apoptosis (). PUFA, polyunsaturated fatty acids; SFA, saturated fatty acids; LysoPC, lysophosphatidylcholine.
Paper: The increase of cell-membranous phosphatidylcholines containing polyunsaturated fatty acid residues induces phosphorylation of p53 through activation of ATR. Xu Hannah Zhang, et al. J Cell Sci. ;120(Pt 23):4134-4143. PMC2915541, F7
Pathway figure: Proposed model for activation of the ATR-p53-p21 pathway induced by increasing the amount of PCs that contain polyunsaturated fatty acids in membrane phospholipids
